Unfolding the Role of Calreticulin in Myeloproliferative Neoplasm Pathogenesis
Unfolding the Role of Calreticulin in Myeloproliferative Neoplasm Pathogenesis. Tiffany R. Merlinsky, et al. Clin Cancer Res. ;25(10):2956-2962. PMC6522317, F2

Abnormally glycosylated MPL and mutant CALR C-domain could be used as a neoantigen targeted by T-cell Receptor Therapy (TCR). Due to aberrant CALR functions, CALR-mutated cells have been shown to be sensitive to BFA: Brefeldin A or other glycosylation inhibitors. Similarly, inhibitors targeting the JAK/STAT signaling (JAKi: JAK1/2 inhibitors, Erki: ERK inhibitors, MAPKi: MAPK inhibitors) pathway have been shown to efficiently target CALR-mutated cells. CALR instability could also be used to define specific and innovative therapeutic strategies for MPN patients harboring CALR mutations.

Automatic matches of the figure's words to Homo sapiens gene names (unchecked): CALR, JAK2, MPL, FLI1
Automatic matches of the figure's words to Mus musculus gene names (unchecked): Calr, Jak2, Mpl, Fli1, Apk
